Organism: Homo sapiens
Source: CollecTRI2
Regulator class: DNA-binding transcription factor
Content: signed links from curated resources and from text mining of abstracts (ExTRI2); counts in brackets are statements of an increase or a decrease

Repressed targets (2):
- TP53 (tumor protein p53): ExTRI2 (1 up, 3 down); PMID 19377469, 25961932, 20713054
- TP53AIP1 (tumor protein p53 regulated apoptosis inducing protein 1): ExTRI2; PMID 22334068

Regulator: ZNF420 (zinc finger protein 420)
